MNXR206522: reaction in the MetaNetX namespace

Reaction: acetyl-CoA (MNXM1104266) + cis,cis-tetradeca-5,8-dienoyl-CoA (MNXM1364054) = 3-oxo-cis,cis-7,10-hexadecadienoyl-CoA (MNXM1560316) + 4 H(+) (MNXM1) + CoA (MNXM727276)
Mass and charge balanced.

The same reaction in each source database:
- VMH RE1532M: Coenzyme A + 3-oxo-cis,cis-7,10-hexadecadienoyl-CoA => Acetyl-CoA + cis,cis-myristo-5,8-dienoyl-CoA
- VMH RE1532X: Coenzyme A + 3-oxo-cis,cis-7,10-hexadecadienoyl-CoA => Acetyl-CoA + cis,cis-myristo-5,8-dienoyl-CoA
